One subsystem of iJB785, a genome-scale metabolic model of Synechococcus elongatus PCC 7942: 38 reactions and 89 genes.

1. O2 transport via diffusion (periplasm)
   O2 [periplasm] <=> O2 [cytosol]

2. Cobalt II transport via ABC system periplasm I
   ATP [cytosol] + Co2+ [periplasm] + H2O [cytosol] => ADP [cytosol] + Co2+ [cytosol] + H+ [cytosol] + Phosphate [cytosol]
   Genes: SYNPCC7942_RS11895 and SYNPCC7942_RS02850 and SYNPCC7942_RS08360

3. Zinc (Zn+2) transport via ABC system (periplasm), EC 3.6.3.5
   ATP [cytosol] + H2O [cytosol] + Zinc [periplasm] <=> ADP [cytosol] + H+ [cytosol] + Phosphate [cytosol] + Zinc [cytosol]
   Genes: (SYNPCC7942_RS06730 and SYNPCC7942_RS06735 and SYNPCC7942_RS06740) or (SYNPCC7942_RS13075 and SYNPCC7942_RS13080 and SYNPCC7942_RS13085)

4. Spermidine transport via ABC system (periplasm), EC 3.6.3.31
   ATP [cytosol] + H2O [cytosol] + Spermidine [periplasm] => ADP [cytosol] + H+ [cytosol] + Phosphate [cytosol] + Spermidine [cytosol]
   Genes: SYNPCC7942_RS11515

5. Ammonia reversible transport (periplasm)
   Ammonium [periplasm] => Ammonium [cytosol]
   Genes: SYNPCC7942_RS02260 or SYNPCC7942_RS11585

6. L-arginine transport via ABC system (periplasm), EC 3.6.3.21
   L-Arginine [periplasm] + ATP [cytosol] + H2O [cytosol] => ADP [cytosol] + L-Arginine [cytosol] + H+ [cytosol] + Phosphate [cytosol]
   Genes: SYNPCC7942_RS01255 and SYNPCC7942_RS01260 and SYNPCC7942_RS01265 and SYNPCC7942_RS01270

7. Manganese Mn2 transport via ABC system periplasm, EC 3.6.3.35
   ATP [cytosol] + H2O [cytosol] + Manganese [periplasm] => ADP [cytosol] + H+ [cytosol] + Manganese [cytosol] + Phosphate [cytosol]
   Genes: (SYNPCC7942_RS06730 and SYNPCC7942_RS06735 and SYNPCC7942_RS06740) or (SYNPCC7942_RS13075 and SYNPCC7942_RS13080 and SYNPCC7942_RS13085)

8. Bicarbonate transport (Na/HCO3 cotransport periplasme)
   Bicarbonate [periplasm] + Sodium [periplasm] <=> Bicarbonate [cytosol] + Sodium [cytosol]
   Genes: SYNPCC7942_RS07540

9. H2O transport via diffusion (periplasm)
   H2O [periplasm] <=> H2O [cytosol]

10. Magnesium (Mg+2) ABC transporter (ubtake, periplasm), EC 3.6.3.2
   ATP [cytosol] + H2O [cytosol] + Magnesium [periplasm] => ADP [cytosol] + H+ [cytosol] + Magnesium [cytosol] + Phosphate [cytosol]
   Genes: SYNPCC7942_RS06500

11. Putrescine transport via ABC system (periplasm), EC 3.6.3.31
   ATP [cytosol] + H2O [cytosol] + Putrescine [periplasm] => ADP [cytosol] + H+ [cytosol] + Phosphate [cytosol] + Putrescine [cytosol]
   Genes: SYNPCC7942_RS11515

12. Nickel transport via ABC system (uptake, periplasm), EC 3.6.3.24
   ATP [cytosol] + H2O [cytosol] + Nickel [periplasm] => ADP [cytosol] + H+ [cytosol] + Nickel [cytosol] + Phosphate [cytosol]
   Genes: SYNPCC7942_RS08020 or SYNPCC7942_RS11780

13. Potassium ABC transporter (periplasm), EC 3.6.3.10, 3.6.3.12
   ATP [cytosol] + H2O [cytosol] + Potassium [periplasm] => ADP [cytosol] + H+ [cytosol] + Potassium [cytosol] + Phosphate [cytosol]
   Genes: SYNPCC7942_RS08505 and SYNPCC7942_RS08510 and SYNPCC7942_RS08515 and SYNPCC7942_RS08800

14. Bicarbonate transport via ABC system (periplasm)
   ATP [cytosol] + H2O [cytosol] + Bicarbonate [periplasm] => ADP [cytosol] + H+ [cytosol] + Bicarbonate [cytosol] + Phosphate [cytosol]
   Genes: SYNPCC7942_RS07605 and SYNPCC7942_RS07610 and SYNPCC7942_RS07615 and SYNPCC7942_RS07620

15. Copper transport via ABC system (periplasm), EC 3.6.3.4
   ATP [cytosol] + Copper [periplasm] + H2O [cytosol] => ADP [cytosol] + Copper [cytosol] + H+ [cytosol] + Phosphate [cytosol]
   Genes: SYNPCC7942_RS08020 or SYNPCC7942_RS11780

16. Adenylate kinase, EC 2.7.4.3
   AMP + ATP <=> 2 ADP  (cytosol)
   Genes: SYNPCC7942_RS11240

17. Cyanate transport
   ATP [cytosol] + Cyanate [periplasm] + H2O [cytosol] => ADP [cytosol] + Cyanate [cytosol] + H+ [cytosol] + Phosphate [cytosol]
   Genes: SYNPCC7942_RS10670 and SYNPCC7942_RS10675 and None

18. Molybdate transport via ABC system (periplasm), EC 3.6.3.29
   ATP [cytosol] + H2O [cytosol] + Molybdate [periplasm] => ADP [cytosol] + H+ [cytosol] + Molybdate [cytosol] + Phosphate [cytosol]
   Genes: SYNPCC7942_RS07820 and SYNPCC7942_RS07825 and SYNPCC7942_RS07830

19. Iron (III) transport via ABC system (periplasm to cytoplasm), EC 3.6.3.30
   ATP [cytosol] + Iron (Fe3+) [periplasm] + H2O [cytosol] => ADP [cytosol] + Iron (Fe3+) [cytosol] + H+ [cytosol] + Phosphate [cytosol]
   Genes: (SYNPCC7942_RS07195 and SYNPCC7942_RS07200 and SYNPCC7942_RS07210) or (SYNPCC7942_RS07195 and SYNPCC7942_RS07200 and SYNPCC7942_RS11055)

20. Plastoquinine insertion into the cytoplasmic membrane
   Plastoquinol [cytosol] => Plastoquinol [cytosolic membrane]

21. Phosphate transport via ABC system (uptake, periplasm), EC 3.6.3.27
   ATP [cytosol] + H2O [cytosol] + Phosphate [periplasm] => ADP [cytosol] + H+ [cytosol] + 2 Phosphate [cytosol]
   Genes: SYNPCC7942_RS12405 and SYNPCC7942_RS12410 and SYNPCC7942_RS12415 and SYNPCC7942_RS12420 and SYNPCC7942_RS12425

22. Sodium:potassium antiporter (periplasm to cytosol)
   Potassium [periplasm] + Sodium [cytosol] => Potassium [cytosol] + Sodium [periplasm]
   Genes: SYNPCC7942_RS05550 and SYNPCC7942_RS05545

23. Sodium transport out via proton antiport (cytoplasm to periplasm)
   H+ [periplasm] + Sodium [cytosol] <=> H+ [cytosol] + Sodium [periplasm]
   Genes: SYNPCC7942_RS11985 or SYNPCC7942_RS04195 or SYNPCC7942_RS06475 or SYNPCC7942_RS02780 or SYNPCC7942_RS01565 or SYNPCC7942_RS12165 or SYNPCC7942_RS11110

24. CO2 transporter via diffusion (periplasm)
   CO2 [periplasm] <=> CO2 [cytosol]

25. GlcNAc-anhMurNAc tetrapeptide transport in via proton symport (periplasm)
   N-Acetyl-D-glucosamine(anhydrous)N-Acetylmuramyl-tetrapeptide [periplasm] + H+ [periplasm] => N-Acetyl-D-glucosamine(anhydrous)N-Acetylmuramyl-tetrapeptide [cytosol] + H+ [cytosol]

26. Proton (H+) P-type ATPase (uptake, periplasm)
   ATP [cytosol] + H2O [cytosol] + H+ [periplasm] => ADP [cytosol] + 2 H+ [cytosol] + Phosphate [cytosol]

27. Nitrite ABC ATPase (uptake, periplasm)
   ATP [cytosol] + H2O [cytosol] + Nitrite [periplasm] => ADP [cytosol] + H+ [cytosol] + Nitrite [cytosol] + Phosphate [cytosol]
   Genes: SYNPCC7942_RS10670 and SYNPCC7942_RS10675 and None

28. D-alanyl-D-alanine (DalaDala) transport via ABC system (periplasm)
   D-Alanyl-D-alanine [periplasm] + ATP [cytosol] + H2O [cytosol] => ADP [cytosol] + D-Alanyl-D-alanine [cytosol] + H+ [cytosol] + Phosphate [cytosol]
   Genes: SYNPCC7942_RS11355 and SYNPCC7942_RS04250 and SYNPCC7942_RS05995 and SYNPCC7942_RS02275 and SYNPCC7942_RS04245 and SYNPCC7942_RS06675

29. D-alanine transport via ABC peptide transporter
   D-Alanine [periplasm] + ATP [cytosol] + H2O [cytosol] => ADP [cytosol] + D-Alanine [cytosol] + H+ [cytosol] + Phosphate [cytosol]
   Genes: SYNPCC7942_RS11355 and SYNPCC7942_RS04250 and SYNPCC7942_RS05995 and SYNPCC7942_RS02275 and SYNPCC7942_RS04245 and SYNPCC7942_RS06675

30. L-leucine transport via ABC system (periplasm)
   ATP [cytosol] + H2O [cytosol] + L-Leucine [periplasm] => ADP [cytosol] + H+ [cytosol] + L-Leucine [cytosol] + Phosphate [cytosol]
   Genes: SYNPCC7942_RS04215 and SYNPCC7942_RS09440 and SYNPCC7942_RS09600 and SYNPCC7942_RS09605 and SYNPCC7942_RS11065

31. Sulfate transport via ABC system (periplasm), EC 3.6.3.25
   ATP [cytosol] + H2O [cytosol] + Sulfate [periplasm] => ADP [cytosol] + H+ [cytosol] + Phosphate [cytosol] + Sulfate [cytosol]
   Genes: (SYNPCC7942_RS08560 and SYNPCC7942_RS08565 and SYNPCC7942_RS08570 and SYNPCC7942_RS08765) or (SYNPCC7942_RS08585 and SYNPCC7942_RS08590 and SYNPCC7942_RS08595 and SYNPCC7942_RS08600)

32. Chloride transport out via proton antiport (1:1) (periplasm)
   Chloride [cytosol] + H+ [cytosol] => Chloride [periplasm] + H+ [periplasm]
   Genes: SYNPCC7942_RS08050 and SYNPCC7942_RS08110 and SYNPCC7942_RS06440

33. H+ export PcxA
   H+ [cytosol] => H+ [periplasm]
   Genes: SYNPCC7942_RS05090

34. Nitrate transport via ABC system (periplasm), EC 3.6.3.26
   ATP [cytosol] + H2O [cytosol] + Nitrate [periplasm] => ADP [cytosol] + H+ [cytosol] + Nitrate [cytosol] + Phosphate [cytosol]
   Genes: SYNPCC7942_RS06335 and SYNPCC7942_RS06340 and SYNPCC7942_RS06345 and SYNPCC7942_RS06350

35. L-glutamine transport via ABC system (periplasm), EC 3.6.3.21
   ATP [cytosol] + L-Glutamine [periplasm] + H2O [cytosol] => ADP [cytosol] + L-Glutamine [cytosol] + H+ [cytosol] + Phosphate [cytosol]
   Genes: SYNPCC7942_RS01255 and SYNPCC7942_RS01260 and SYNPCC7942_RS01265 and SYNPCC7942_RS01270

36. Na+ export via NADPH dependent Mnh complex
   H+ [periplasm] + Sodium [cytosol] + NADPH [cytosol] + Plastoquinone [cytosolic membrane] => Sodium [periplasm] + NADP+ [cytosol] + Plastoquinol [cytosolic membrane]
   Genes: SYNPCC7942_RS07535 and SYNPCC7942_RS07530 and SYNPCC7942_RS07525 and SYNPCC7942_RS07520 and SYNPCC7942_RS13760 and SYNPCC7942_RS07515 and SYNPCC7942_RS07510

37. Calcium transport via ABC system (periplasm), EC 3.6.3.8
   ATP [cytosol] + Calcium [periplasm] + H2O [cytosol] => ADP [cytosol] + Calcium [cytosol] + H+ [cytosol] + Phosphate [cytosol]
   Genes: SYNPCC7942_RS05555

38. Calcium (Ca+2) transport out via proton antiport (periplasm)
   Calcium [cytosol] => Calcium [periplasm]
   Genes: SYNPCC7942_RS00120

Genes: SYNPCC7942_RS11895, SYNPCC7942_RS02850, SYNPCC7942_RS08360, SYNPCC7942_RS06730, SYNPCC7942_RS06735, SYNPCC7942_RS06740, SYNPCC7942_RS13075, SYNPCC7942_RS13080, SYNPCC7942_RS13085, SYNPCC7942_RS11515, SYNPCC7942_RS05555, SYNPCC7942_RS02260, SYNPCC7942_RS11585, SYNPCC7942_RS01255, SYNPCC7942_RS01260, SYNPCC7942_RS01265, SYNPCC7942_RS01270, SYNPCC7942_RS07540, SYNPCC7942_RS06500, SYNPCC7942_RS08020, SYNPCC7942_RS11780, SYNPCC7942_RS08505, SYNPCC7942_RS08510, SYNPCC7942_RS08515, SYNPCC7942_RS08800, SYNPCC7942_RS07605, SYNPCC7942_RS07610, SYNPCC7942_RS07615, SYNPCC7942_RS07620, SYNPCC7942_RS11240, SYNPCC7942_RS10670, SYNPCC7942_RS10675, None, SYNPCC7942_RS07820, SYNPCC7942_RS07825, SYNPCC7942_RS07830, SYNPCC7942_RS07195, SYNPCC7942_RS07200, SYNPCC7942_RS07210, SYNPCC7942_RS11055, SYNPCC7942_RS12405, SYNPCC7942_RS12410, SYNPCC7942_RS12415, SYNPCC7942_RS12420, SYNPCC7942_RS12425, SYNPCC7942_RS05550, SYNPCC7942_RS05545, SYNPCC7942_RS00120, SYNPCC7942_RS11985, SYNPCC7942_RS04195, SYNPCC7942_RS06475, SYNPCC7942_RS02780, SYNPCC7942_RS01565, SYNPCC7942_RS12165, SYNPCC7942_RS11110, SYNPCC7942_RS11355, SYNPCC7942_RS04250, SYNPCC7942_RS05995, SYNPCC7942_RS02275, SYNPCC7942_RS04245, SYNPCC7942_RS06675, SYNPCC7942_RS04215, SYNPCC7942_RS09440, SYNPCC7942_RS09600, SYNPCC7942_RS09605, SYNPCC7942_RS11065, SYNPCC7942_RS08560, SYNPCC7942_RS08565, SYNPCC7942_RS08570, SYNPCC7942_RS08765, SYNPCC7942_RS08585, SYNPCC7942_RS08590, SYNPCC7942_RS08595, SYNPCC7942_RS08600, SYNPCC7942_RS08050, SYNPCC7942_RS08110, SYNPCC7942_RS06440, SYNPCC7942_RS05090, SYNPCC7942_RS06335, SYNPCC7942_RS06340, SYNPCC7942_RS06345, SYNPCC7942_RS06350, SYNPCC7942_RS07535, SYNPCC7942_RS07530, SYNPCC7942_RS07525, SYNPCC7942_RS07520, SYNPCC7942_RS13760, SYNPCC7942_RS07515, SYNPCC7942_RS07510

Subsystem: Transport: Inner Membrane